Regulon: ste11 regulon
Organism: Schizosaccharomyces pombe
Source: Gene Ontology annotations (PomBase)
Regulator gene: SPBC32C12.02, DNA-binding transcription factor Ste11

Activated targets (13):
- mfm2 (SPAC513.03), M-factor precursor Mfm2: target of RNA polymerase II cis-regulatory region sequence-specific DNA binding, high-throughput direct assay, PMID 40015273; target of positive regulation of transcription by RNA polymerase II, mutant phenotype, PMID 8196631
- rad24 (SPAC8E11.02c), 14-3-3 protein Rad24: target of DNA-binding transcription activator activity, RNA polymerase II-specific, direct assay, PMID 10908327
- dmc1 (SPAC8E11.03c), RecA family recombinase DMC1: target of DNA-binding transcription activator activity, RNA polymerase II-specific, direct assay, PMID 10908327
- ste11 (SPBC32C12.02), DNA-binding transcription factor Ste11: target of DNA-binding transcription activator activity, RNA polymerase II-specific, direct assay, PMID 10982411
- rgs1 (SPAC22F3.12c), G-protein-signaling regulator Rgs1: target of DNA-binding transcription activator activity, RNA polymerase II-specific, direct assay, PMID 11554925
- mei2 (SPAC27D7.03c), RNA-binding protein Mei2: target of DNA-binding transcription activator activity, RNA polymerase II-specific, mutant phenotype, PMID 1657709; target of positive regulation of transcription by RNA polymerase II, mutant phenotype, PMID 1657709
- byr2 (SPBC1D7.05), MAP kinase kinase kinase Byr2: target of positive regulation of transcription by RNA polymerase II, mutant phenotype, PMID 1435723
- mat2-Pc (SPMTR.01), silenced P-specific polypeptide Pc: target of positive regulation of transcription by RNA polymerase II, mutant phenotype, during or as part of single-celled organism vegetative growth phase, PMID 1657709; target of positive regulation of transcription by RNA polymerase II, mutant phenotype, PMID 1657709
- mat1-Mc (SPBC23G7.09), M-specific transcription factor Mc: target of positive regulation of transcription by RNA polymerase II, mutant phenotype, PMID 1657709
- mat1-Mi (SPBC23G7.17c), M-specific transcription factor Mi: target of positive regulation of transcription by RNA polymerase II, mutant phenotype, PMID 1657709
- mat2-Pi (SPMTR.02), silenced P-specific polypeptide Pi: target of positive regulation of transcription by RNA polymerase II, mutant phenotype, PMID 1657709
- mfm1 (SPAPB8E5.05), M-factor precursor Mfm1: target of positive regulation of transcription by RNA polymerase II, mutant phenotype, PMID 8196631
- mfm3 (SPBPJ4664.03), M-factor precursor Mfm3: target of positive regulation of transcription by RNA polymerase II, mutant phenotype, PMID 8196631

Targets with no stated sign (9):
- ste4 (SPAC1565.04c), MAPK cascade adaptor protein Ste4: target of RNA polymerase II cis-regulatory region sequence-specific DNA binding, high-throughput direct assay, PMID 40015273
- utp8 (SPAC1565.05), protein Utp8: target of RNA polymerase II cis-regulatory region sequence-specific DNA binding, high-throughput direct assay, PMID 40015273
- byr1 (SPAC1D4.13), MAP kinase kinase Byr1: target of RNA polymerase II cis-regulatory region sequence-specific DNA binding, high-throughput direct assay, PMID 40015273
- SPOM_SPAC513.04 (SPAC513.04), uncharacterized protein: target of RNA polymerase II cis-regulatory region sequence-specific DNA binding, high-throughput direct assay, PMID 40015273
- atg1801 (SPAC589.07c), WD repeat-containing protein Atg1801: target of RNA polymerase II cis-regulatory region sequence-specific DNA binding, high-throughput direct assay, PMID 40015273
- csr101 (SPAC589.09), sec14 family protein: target of RNA polymerase II cis-regulatory region sequence-specific DNA binding, high-throughput direct assay, PMID 40015273
- gpa1 (SPBC24C6.06), G-protein alpha subunit: target of RNA polymerase II cis-regulatory region sequence-specific DNA binding, high-throughput direct assay, PMID 40015273
- mam1 (SPBC25B2.02c), M-factor transmembrane transporter Mam1: target of RNA polymerase II cis-regulatory region sequence-specific DNA binding, high-throughput direct assay, PMID 40015273
- SPOM_SPNCRNA.1534 (SPNCRNA.1534), ncRNA: target of RNA polymerase II cis-regulatory region sequence-specific DNA binding, high-throughput direct assay, PMID 40015273
